Published model iRS1563: Pentose phosphate pathway
Organism: Zea mays
19 reactions and 21 genes.
The model file names no subsystems; reactions are grouped by the subsystem or pathway that their identifiers have in BiGG, VMH, KEGG or MetaCyc, so a group may be only a fragment of its pathway.

1. D-glucose:acceptor 1-oxidoreductase
   Hydrogen-acceptor + D-Glucose ⇌ Hydrogen-donor + D-Glucono-1,5-lactone  (cytoplasm)
   Genes: LOC100272982 [GRMZM2G013726]

2. beta-D-Glucose:NAD+ 1-oxoreductase
   NADH + H+ + D-Glucono-1,5-lactone → NAD+ + beta-D-Glucose  (cytoplasm)
   Genes: LOC100193894 [GRMZM2G397055] or LOC100193894 [GRMZM2G397055] or LOC100193894 [GRMZM2G397055] or GRMZM2G379044

3. ATP:D-ribose 5-phosphotransferase
   ATP + D-Ribose ⇌ ADP + 2 H+ + D-Ribose 5-phosphate  (cytoplasm)
   Genes: LOC100285190 [GRMZM2G165383]

4. ATP:D-ribose-5-phosphate diphosphotransferase
   ATP + D-Ribose 5-phosphate ⇌ AMP + 2 H+ + 5-Phospho-alpha-D-ribose 1-diphosphate  (cytoplasm)
   Genes: LOC100192349 [GRMZM2G093175] or LOC542435 [GRMZM2G074589] or LOC542435 [GRMZM2G074589]

5. Sedoheptulose-7-phosphate:D-glyceraldehyde-3-phosphate glycolaldehyde transferase
   D-Glyceraldehyde 3-phosphate + Sedoheptulose 7-phosphate ⇌ D-Ribose 5-phosphate + D-Xylulose 5-phosphate  (plastid)
   Genes: LOC103638108 [GRMZM2G115124] or LOC103638108 [GRMZM2G115124]

6. D-ribose-5-phosphate aldose-ketose-isomerase
   D-Ribose 5-phosphate ⇌ D-Ribulose 5-phosphate  (plastid)
   Genes: LOC100281949 [GRMZM2G137868]

7. D-Ribulose-5-phosphate 3-epimerase
   D-Ribulose 5-phosphate ⇌ D-Xylulose 5-phosphate  (plastid)
   Genes: GRMZM2G324738

8. beta-D-Fructose 6-phosphate:D-glyceraldehyde-3-phosphate glycolaldehyde transferase
   D-Glyceraldehyde 3-phosphate + beta-D-Fructose 6-phosphate ⇌ D-Xylulose 5-phosphate + D-Erythrose 4-phosphate  (plastid)
   Genes: LOC100284704 [GRMZM2G102404] and LOC100280755 [GRMZM2G037379]

9. ATP:D-Gluconate 6-phosphotransferase
   ATP + D-Gluconic acid → ADP + 2 H+ + 6-Phospho-D-gluconate  (cytoplasm)
   Genes: LOC100502333 [GRMZM2G001297]

10. 6-Phospho-D-glucono-1,5-lactone lactonohydrolase
   H2O + D-Glucono-1,5-lactone 6-phosphate ⇌ H+ + 6-Phospho-D-gluconate  (cytoplasm)
   Genes: LOC100285676 [GRMZM2G104070] and LOC100285676 [GRMZM2G104070] and LOC100285676 [GRMZM2G104070] and LOC100285676 [GRMZM2G104070] and LOC100285676 [GRMZM2G104070] and LOC100285676 [GRMZM2G104070]

11. beta-D-Glucose-6-phosphate:NADP+ 1-oxoreductase
   NADP+ + beta-D-Glucose 6-phosphate → NADPH + H+ + D-Glucono-1,5-lactone 6-phosphate  (plastid)

12. 6-Phospho-D-glucono-1,5-lactone lactonohydrolase
   H2O + D-Glucono-1,5-lactone 6-phosphate ⇌ H+ + 6-Phospho-D-gluconate  (plastid)
   Genes: GRMZM2G127664 and LOC100191900 [GRMZM2G051004] and GRMZM2G127664

13. 6-phospho-D-gluconate:NADP+ 2-oxidoreductase (decarboxylating)
   NADP+ + 6-Phospho-D-gluconate → NADPH + CO2 + D-Ribulose 5-phosphate  (plastid)
   Genes: GRMZM2G324738

14. 2-Deoxy-D-ribose 1-phosphate 1,5-phosphomutase
   2-Deoxy-D-ribose 1-phosphate ⇌ 2-Deoxy-D-ribose 5-phosphate  (cytoplasm)
   Genes: LOC103647610 [GRMZM2G034471]

15. Deoxyribokinase
   ADP + 2 H+ + 2-Deoxy-D-ribose 5-phosphate ⇌ ATP + Deoxyribose  (cytoplasm)

16. Ribose 1-phosphokinase
   D-Ribose 1,5-bisphosphate → alpha-D-Ribose 1-phosphate  (cytoplasm)
   Genes: LOC100273486 [GRMZM2G344476]

17. D-Xylulose 5-phosphate D-glyceraldehyde-3-phosphate-lyase (adding phosphate; acetyl-phosphate-forming)
   Orthophosphate + D-Xylulose 5-phosphate → H2O + D-Glyceraldehyde 3-phosphate + Acetyl phosphate  (cytoplasm)
   Genes: (LOC100191513 [GRMZM2G088689] and LOC100273293 [GRMZM2G037614] and LOC100273293 [GRMZM2G037614] and LOC100191513 [GRMZM2G088689]) or LOC100191513 [GRMZM2G088689]

18. beta-D-Fructose 6-phosphate:D-glyceraldehyde-3-phosphate glycolaldehyde transferase
   D-Glyceraldehyde 3-phosphate + beta-D-Fructose 6-phosphate ⇌ D-Xylulose 5-phosphate + D-Erythrose 4-phosphate  (cytoplasm)
   Genes: LOC103634608 [GRMZM2G124209] or LOC103634608 [GRMZM2G124209]

19. sedoheptulose-7-phosphate:D-glyceraldehyde-3-phosphate glyceronetransferase
   D-Fructose 6-phosphate + D-Erythrose 4-phosphate → D-Glyceraldehyde 3-phosphate + Sedoheptulose 7-phosphate  (cytoplasm)
   Genes: LOC100191875 [GRMZM2G112728]